epsilon-Rhodomycin T (cpd19903) in ModelSEED biochemistry

formula C30H36NO11, charge 1, mass 585.0; SMILES CC[C@@]1(O)C[C@H](O[C@H]2C[C@H]([NH+](C)C)[C@H](O)[C@H](C)O2)C2=C(C(=O)c3c(c(O)c4c(O)cccc4c3O)C2=O)[C@H]1C(=O)OC; InChIKey JGAZREYAEMBDPU-DTNVTZSYSA-O

KEGG C18640

Consumed in:
- epsilon-Rhodomycin T => epsilon-Rhodomycinone (rxn16177)
- H2O + epsilon-Rhodomycin T <=> H+ + Methanol + 15-Demethoxy-epsilon-rhodomycin (rxn16178)